Gtf2h5 (MGI:MGI:107227)
Organism: Mus musculus
Type: Gene Ontology causal activity model

Annotated activities:
- Gtf2h5 acts causally upstream of or within nucleotide-excision repair (occurs in fibroblast) [mutant phenotype: PMID 23637614]
- Gtf2h5 acts causally upstream of or within cellular response to gamma radiation (occurs in fibroblast) [mutant phenotype: PMID 23637614]
- Gtf2h5 acts causally upstream of or within maturation of SSU-rRNA from tricistronic rRNA transcript (SSU-rRNA, 5.8S rRNA, LSU-rRNA) (occurs in brain) [mutant phenotype: PMID 23562818]
- Gtf2h5 acts causally upstream of or within nucleotide-excision repair, preincision complex assembly [mutant phenotype: PMID 23637614]
- Gtf2h5 acts causally upstream of or within nucleotide-excision repair [sequence orthology: GO_REF:0000008]
- Gtf2h5 acts causally upstream of or within transcription elongation by RNA polymerase I [mutant phenotype: PMID 23562818]
Other statements:
- Gtf2h5 (located in nucleolus) [sequence orthology: GO_REF:0000008]